A KEGG ortholog group

Reactions catalysed:
* trans,trans-Farnesyl diphosphate <=> 5-epi-alpha-Selinene + Diphosphate (R09890)

Pathways:
* Sesquiterpenoid and triterpenoid biosynthesis (map00909)

Functional classification:
* Enzymes > 4. Lyases > 4.2  Carbon-oxygen lyases > 4.2.3  Acting on phosphates > 4.2.3.90  this ortholog

Name of this ortholog: 5-epi-alpha-selinene synthase
KEGG ortholog K18109
Symbol: np1
EC: 4.2.3.90

References:
* Agger SA et al. Identification of sesquiterpene synthases from Nostoc punctiforme PCC 73102 and Nostoc sp. strain PCC 7120. J Bacteriol 190:6084-96 (2008) doi:10.1128/JB.00759-08
